MNXR134560: reaction in the MetaNetX namespace

Reaction: 2-oxosuccinamate + CoA = CO2 + malonamoyl-CoA
Not balanced or not checked.
Compounds:
- 2-oxosuccinamate (MNXM1091726; chebi:57735), C4H4NO4, charge -1, SMILES NC(=O)CC(=O)C(=O)[O-]
- CoA (MNXM727276; chebi:57287), C21H32N7O16P3S, charge -4, SMILES CC(C)(COP(=O)([O-])OP(=O)([O-])OC[C@H]1O[C@@H](N2C=NC3=C2N=CN=C3N)[C@H](O)[C@@H]1OP(=O)([O-])[O-])[C@@H](O)C(=O)NCCC(=O)NCCS
- CO2 (MNXM13; chebi:16526), CO2, charge 0, SMILES O=C=O
- malonamoyl-CoA (MNXM6324; chebi:28334), C24H39N8O18P3S, charge 0, SMILES CC(C)(COP(=O)(O)OP(=O)(O)OC[C@H]1O[C@@H](N2C=NC3=C2N=CN=C3N)[C@H](O)[C@@H]1OP(=O)(O)O)[C@@H](O)C(=O)NCCC(=O)NCCSC(=O)CC(N)=O

The same reaction in each source database:
- ModelSEED rxn03757: CoA + 2-Oxosuccinamate = CO2 + H+ + Malonamoyl-CoA
